Pathway figure: Transcriptome Analysis of Ullrich Congenital Muscular Dystrophy Fibroblasts Reveals a Disease Extracellular Matrix Signature and Key Molecular Regulators
Paper: Transcriptome Analysis of Ullrich Congenital Muscular Dystrophy Fibroblasts Reveals a Disease Extracellular Matrix Signature and Key Molecular Regulators. Sonia Paco, et al. PLoS One. 2015;10(12):e0145107. PMC4686057, F4
Automatic matches of the figure's words to Homo sapiens gene names (unchecked): EPDR1, MAB21L1, SLC38A1, ITGA7, NTNG1, IKZF2, ADAM12, LIMCH1, DSG2, ADAM19, OSBPL8, MFSD6, CDCA7, LRRC8C, PCDH10, ITGA3, CIT, NREP, MMD, MIR1257, SEL1L3, NT5E, MAF, PLXNC1, FGD6, SDK2, PRUNE2, TSPAN2, ABI3BP, SLC1A2, NUAK1, LEPR, MFAP3L, CPNE8, RAB39B

Caption: Graphic representation of the network “cell cycle, skeletal and muscular system development”. Nodes represent genes and lines show the relationship between genes. The intensity of the node color indicates the degree of the up-regulation (red) or down-regulation (green) of significant genes in the P-C comparison. Non-color nodes are added by the tool. For a detailed legend refer to http://ingenuity.force.com/ipa/articles/Feature_Description/Legend.
